Organisms with evidence: Wolinella succinogenes, Shewanella oneidensis MR-1
Source: MetaCyc

Reactions in order:
1. 2 S-adenosyl-L-methionine + a menaquinone + a reduced flavodoxin => an 8-methylmenaquinone + S-adenosyl-L-homocysteine + L-methionine + 5'-deoxyadenosine + an oxidized flavodoxin + 2 H+ (EC 2.1.1.350)
   enzyme: menaquinone C8-methyltransferase [Wolinella succinogenes], encoded by mqnK (Q7MAP2)
   enzyme: menaquinone C8-methyltransferase [Shewanella oneidensis], encoded by menK (Q8E8Y0)

Genes (2): mqnK, menK

The pathway described above is: 8-methylmenaquinone biosynthesis

Identifier: PWY-7864
Pathway class: Quinol and Quinone Biosynthesis
Expected taxonomic range: Euryarchaeota; Actinobacteria; Pseudomonadota; Crenarchaeota
